Receptor: TSPAN33
Organism: Homo sapiens
Protein name: Tetraspanin-33

Ligands in cell-cell communication lists:
- ADAM10 (Disintegrin and metalloproteinase domain-containing protein 10): listed by Cellinker (via LIANA), NicheNet v2